Ubiquitin-mediated Regulation of Cell Death, Inflammation and Defense of Homeostasis
Ubiquitin-mediated Regulation of Cell Death, Inflammation and Defense of Homeostasis. Pascal Meier, et al. Curr Top Dev Biol. ;114:209-239. PMC4936520, F4

Ligand binding induces recruitment of Imd and dFADD to PGRP-LC. This allows binding of DREDD to dFADD, which leads to dimerisation-induced activation of DREDD. Active DREDD subsequently cleaves IMD, which leads to the exposure of an IBM at the neo-amino terminus of cleaved IMD. This in turn allows recruitment of DIAP2 into the signalling complex, followed by DIAP2-mediated ubiquitylation of various components of this complex, such as IMD and DREDD. Ubiquitylation of DREDD is key for DREDD-mediated cleavage of RELISH. The Ub chains of DREDD may serve as a scaffold for the recruitment of IKK. Since IKK binds to RELISH, as evidenced by its ability to phosphorylate RELISH, IKK might bring RELISH into close proximity of DREDD for proteolysis. Ubiquitylation of components of the IMD pathway also leads to activation of TAK1 and IKK, which in turn phosphorylates RELISH. (6.) Phosphorylated and cleaved RELISH subsequently translocates to the nucleus where it drives expression of RELISH target genes.
